Reaction catalysed:
- an 11,12-saturated fatty acyl-CoA + 2 Fe(II)-[cytochrome b5] + O2 + 2 H(+) = an (11Z)-Delta(11)-fatty acyl-CoA + 2 Fe(III)-[cytochrome b5] + 2 H2O
Rhea reactions: an 11,12-saturated fatty acyl-CoA + 2 Fe(II)-[cytochrome b5] + O2 + 2 H(+) = an (11Z)-Delta(11)-fatty acyl-CoA + 2 Fe(III)-[cytochrome b5] + 2 H2O (RHEA:25852)
Cofactors recorded on its proteins: Fe cation (3), Fe(2+) (1)

Swiss-Prot proteins (4 in 4 organisms):
- Bombyx mori (Silk moth): desat1 (Q75PL7)
- Choristoneura rosaceana (Oblique banded leafroller): Q8ISS3
- Spodoptera littoralis (Egyptian cotton leafworm): Q6US81
- Trichoplusia ni (Cabbage looper): D11DS (O44390)

This is EC 1.14.19.5, acyl-CoA 11-(Z)-desaturase.
Other names: Delta(11) desaturase; Delta(11)-fatty-acid desaturase; Delta(11)-palmitoyl-CoA desaturase; fatty acid Delta(11)-desaturase; Z/E11-desaturase
Class: Oxidoreductases (EC 1.-.-.-) > Acting on paired donors, with incorporation or reduction of molecular oxygen. The oxygen incorporated need not be derived from O2 (EC 1.14.-.-) > With oxidation of a pair of donors resulting in the reduction of molecular oxygen to two molecules of water (EC 1.14.19.-)
Comments:
- The enzyme introduces a cis double bond at position C-11 of saturated fatty acyl-CoAs.
- In moths the enzyme participates in the biosynthesis of their sex pheromones.
- The enzyme from the marine microalga Thalassiosira pseudonana is specific for palmitoyl-CoA (16:0), that from the leafroller moth Choristoneura rosaceana desaturates myristoyl-CoA (14:0), while that from the moth Spodoptera littoralis accepts both substrates.
- The enzyme contains three histidine boxes that are conserved in all desaturases.
- It is membrane-bound, and contains a cytochrome b5-like domain at the N-terminus that serves as the electron donor for the active site of the desaturase.
- Formerly EC 1.14.19.n2 and EC 1.14.99.32.
